Candidate Homo sapiens genes, from OCR of the figure and alias matching: FAS, KRAS, ARAF, MST1, LATS1, LATS2, MDM2

Caption: (A) Schematic representation of apoptosis regulation by the mammalian Hippo signaling pathway, along which (B) the regulation of MST1/2 involves the inhibition by ARAF and CRAF kinases, which do not contain a SARAH domain, leading to p73- and p53-mediated apoptosis (see text for details).
Paper: MST2-RASSF protein–protein interactions through SARAH domains. Goar Sánchez-Sanz, et al. Brief Bioinform. 2016 Jul;17(4):593-602. PMC5863775, F1
Pathway figure: MST2-RASSF protein–protein interactions through SARAH domains.
